Other reactions (part 4 of 10)

ModelSEED model template for Gram-negative bacteria, version 7. Each reaction is followed by the functional roles that bring it into a model.

C10:0-Medium-chain length Polyhydroxyalkanoate. + C12:0-Medium-chain length Polyhydroxyalkanoate. + C6:0-Medium-chain length Polyhydroxyalkanoate + C8:0-Medium-chain length Polyhydroxyalkanoate. <=> Medium-chain length Polyhydroxyalkanoate (Total) (rxn12766; gapfilling)
PPi + H+ + AICAR <=> PRPP + C04051 (rxn12778; gapfilling)
3 H2O + 3 NADP + MTTL <=> 3 NADPH + 4 H+ + methanesulfonate (rxn12780; gapfilling)
H2O + NAD + m-Tolualdehyde <=> NADH + 2 H+ + m-toluate (rxn12781; gapfilling)
H2O + NAD + p-Tolualdehyde <=> NADH + 2 H+ + Toluate (rxn12782; gapfilling)
NADPH + O2 + 2 H+ + Episterol => 2 H2O + NADP + 5,7,24(28)-Ergostatrienol (rxn12918; gapfilling)
H2O + 1-Phosphatidyl-1D-myo-inositol 3,5-bisphosphate => Phosphate + H+ + 1-Phosphatidyl-1D-myo-inositol 3-phosphate (rxn12947; gapfilling)
UDP-glucose + 1,3-beta-D-Glucan(n-1) <=> UDP + 1,3-beta-Glucan (rxn12948; gapfilling)
NAD + 2-Isopropylmalate => NADH + CO2 + 4MOP (rxn13022; gapfilling)
S-Adenosyl-L-methionine + Putrescine => CO2 + 5-Methylthioadenosine + Spermidine (rxn13085; gapfilling)
H2O + D-Glucosamine1-phosphate <=> NH3 + D-fructose-6-phosphate (rxn13141; gapfilling)
NADPH + O2 + H+ + L-Kynurenine => H2O + NADP + 3-Hydroxykynurenine (rxn13171; gapfilling)
0.5 O2 + 3-Hexaprenyl-4-hydroxybenzoate => 3-Hexaprenyl-4,5-dihydroxybenzoate (rxn13204; gapfilling)
S-Adenosyl-L-methionine + trans-Aconitate <=> S-Adenosyl-homocysteine + E-3-carboxyl-2-pentenedioate 5-methyl ester (rxn13218; gapfilling)
3 NADH + 3 O2 + 2 H+ + Lanosterol => 4 H2O + 3 NAD + Formate + 4,4-dimethylcholesta-8,14,24-trienol (rxn13341; gapfilling)
NADP + Precorrin 2 <=> NADPH + 2 H+ + Sirohydrochlorin (rxn13395; gapfilling)
2 H2O + UTP => 2 Phosphate + 3 H+ + UMP (rxn13414; gapfilling)
H2O + H+ + Tiglyl-CoA <=> 3-Hydroxy-2-methyl-butyryl-CoA (rxn13450; gapfilling)
GDP-mannose + DMAPP <=> GDP + Polyprenyl-mannose (rxn13530; gapfilling)
NAD + Isovaleryl-CoA <=> NADH + H+ + Dimethylacryloyl-CoA (rxn13659; gapfilling)
2 NADH + O2 + 2 H+ => 2 H2O + 2 NAD (rxn13771; gapfilling)
Isopentenyl phosphate <=> DMAP (rxn13773; gapfilling)
NADH + O2 + H+ + phenazine-1-carboxylic acid => H2O + NAD + CO2 + 1-hydroxyphenazine (rxn13787; gapfilling)
H2O + 2-amino-2-deoxyisochorismic acid <=> Pyruvate + H+ + trans-2,3-dihydro-3-hydroxyanthranilic acid (rxn13823; gapfilling)
S-Adenosyl-L-methionine + 3-oxododecanoyl-acp => H+ + 5-Methylthioadenosine + ACP + N-(3-oxo-dodecanoyl)-L-homoserine lactone (rxn13855; gapfilling)
S-Adenosyl-L-methionine + Butyryl-ACP => H+ + 5-Methylthioadenosine + N-Butyryl-L-homoserine lactone + ACP (rxn13860; conditional)
CoA + (R)-3-Hydroxydecanoyl-[acyl-carrier protein] <=> (S)-Hydroxydecanoyl-CoA + ACP (rxn13902; gapfilling)
NADPH + H+ + trans,trans-2,3,4,5-tetradehydroacyl-CoA (C8) <=> NADP + Trans-2,3-didehydroacyl-CoA (C8) (rxn13909; gapfilling)
UDP-N-acetyl-D-mannosamine (2NAc3N) acid <=> UDP-N-acetyl-D-mannosamine (2NAc(CH3C=NH)) acid (rxn13926; gapfilling)
2 Melitose <=> Sucrose + 3F-alpha-D-Galactosylraffinose (rxn13958; conditional)
H2O + S-Alkyl-thiohydroximate <=> NH3 + Pyruvate + Thiohydroximate (rxn13991; gapfilling)
Isopentenyldiphosphate + Solanesyl diphosphate => PPi + H+ + all trans Decaprenyl diphosphate (rxn14012; conditional)
NADPH + O2 + H+ + 2 Flaviolin => 2 H2O + NADP + 3,3'-Biflaviolin (rxn14013; conditional)
Isopentenyldiphosphate + trans,trans,cis-Geranylgeranyl diphosphate + H+ => PPi + ditrans,dicis-Pentaprenyl diphosphate (rxn14061; conditional)
  requires: Undecaprenyl diphosphate synthase (EC 2.5.1.31)
UDP-glucose + Sarsasapogenin <=> UDP + Asparagoside A (rxn14076; gapfilling)
NADPH + O2 + H+ + 2 Flaviolin => 2 H2O + NADP + 3,8'-Biflaviolin (rxn14083; conditional)
NADP + 7alpha,12alpha-Dihydroxy-5beta-cholestan-3-one <=> NADPH + H+ + 4-Cholesten-7alpha,12alpha-diol-3-one (rxn14092; gapfilling)
NADPH + H+ + Dihydrogeranylgeranyl diphosphate <=> NADP + Tetrahydrogeranylgeranyl diphosphate (rxn14094; conditional)
NAD + Aromatic primary alcohol <=> NADH + H+ + Aromatic aldehyde (rxn14095; gapfilling)
2 H2O + Geranylgeranyl diphosphate => PPi + H+ + Sclareol (rxn14096; conditional)
NADPH + H+ + Cinchoninone <=> NADP + Cinchonine (rxn14101; gapfilling)
NH3 + beta-Alanine <=> 2 H2O + 3-Aminopropiononitrile (rxn14106; gapfilling)
NADPH + O2 + H+ + 3-Indoleacetaldoxime => H2O + NADP + IAOx N-oxide (rxn14107; gapfilling)
2-Alkylmalic acid <=> 3-Alkylmalic acid (rxn14137; conditional)
O2 + 8'-apo-beta-Carotenol => 14'-apo-beta-Carotenal + 7-Hydroxy-6-methylhepta-3,5-dienal (rxn14139; conditional)
2 Melitose <=> Sucrose + Lychnose (rxn14145; gapfilling)
NADP + D-Threitol <=> NADPH + H+ + D-Erythrulose (rxn14150; conditional)
NADPH + H+ + Quinidinone <=> NADP + Quinidine (rxn14213; gapfilling)
ATP + 2-Deoxy-D-ribosyl-base => ADP + Deoxynucleoside 5'-phosphate (rxn14218; gapfilling)
O2 + L-Dopa => 4,5-seco-Dopa (rxn14235; gapfilling)
DMAPP + Naringenin => PPi + H+ + Flavaprenin (rxn14264; conditional)
NAD + Menth-8-en-2-ol <=> NADH + H+ + Menth-8-en-2-one (rxn14267; conditional)
2 NADPH + O2 + 2 H+ + 2-Nitrophenol => H2O + 2 NADP + Nitrite + Catechol (rxn14269; conditional)
NADP + Aromatic primary alcohol <=> NADPH + H+ + Aromatic aldehyde (rxn14280; gapfilling)
O2 + 2 L-Dopa => 2 NH3 + 2 3-(3,4-Dihydroxyphenyl)pyruvate (rxn14282; conditional)
PPi + 2,4-Dioxotetrahydropyrimidine D-ribonucleotide <=> PRPP + Hydrouracil (rxn14288; gapfilling)
Pseudotropine + Acyl-CoA => CoA + H+ + O-Acylpseudotropine (rxn14300; conditional)
NADPH + H+ + Quinidinone <=> NADP + Quinine (rxn14336; gapfilling)
H2O + N-Acetylmuramoyl-Ala <=> L-Alanine + N-Acetylmuramate (rxn14346; gapfilling)
NAD + Menth-8-ene-1,2-diol <=> NADH + H+ + 1-Hydroxymenth-8-en-2-one (rxn14363; conditional)
NADP + 5beta-Pregnane-11beta,21-diol-3,20-dione <=> NADPH + H+ + Corticosterone (rxn14379; conditional)
UDP-N-acetylglucosamine + Protein asparagine <=> UDP + 4-N-(N-Acetyl-D-glucosaminyl)-protein (rxn14380; conditional)
NAD + Melilotate <=> NADH + H+ + 2-Coumarate (rxn14383; gapfilling)
H2O + 7-Isopropyl-4-methyloxepan-2-one <=> 6-Hydroxy-3,7-dimethyloctanoate (rxn14397; conditional)
NADPH + H+ + Cinchoninone <=> NADP + Cinchonidine (rxn14398; gapfilling)
H2O + N-Acyl-L-homoserine lactone <=> N-Acyl-L-homoserine (rxn14399; conditional)
NADP + (R)-2,3-Dihydroxy-3-methylbutanoate <=> NADPH + H+ + (S)-2-Acetolactate (rxn15466; conditional)
  requires: Ketol-acid reductoisomerase (EC 1.1.1.86) OR Ketol-acid reductoisomerase (NAD(P)(+)) (EC 1.1.1.383)
H2O + 2-O-(alpha-D-Glucopyranosyl)-3-phospho-D-glycerate => Phosphate + 2-O-(alpha-D-Glucopyranosyl)-D-glycerate (rxn16507; conditional)
  requires: glucosyl-3-phosphoglycerate phosphatase (EC 3.1.3.85)
4-5-dihydroxy-2-3-pentanedione => (2R,4S)-2-methyl-2,4-dihydroxydihydrofuran-3-one (rxn20806; gapfilling)
1,4-Dihydroxy-6-naphthoate + UNKNOWN => Cyclic de-hypoxanthine futalosine (rxn20984; conditional)
  requires: 1,4-dihydroxy-6-naphtoate synthase
6 H2O + O2 + 4 Manganese(3+) <=> 12 H+ + 4 Manganese(IV) oxide (rxn22016; conditional)
  requires: Spore coat protein CotA
O2 + 4 Mn2+ + 4 H+ <=> 2 H2O + 4 Manganese(3+) (rxn22017; conditional)
  requires: Spore coat protein CotA
H2O + N-Formyl-4-amino-5-aminomethyl-2-methylpyrimidine => Formate + H+ + 4-Amino-5-aminomethyl-2-methylpyrimidine (rxn23044; conditional)
  requires: Amidohydrolase YlmB, involved in salvage of thiamin pyrimidine moiety OR YlmB
H+ + 7(1)-Hydroxychlorophyll a + 2 Reducedferredoxin <=> H2O + Chlorophyll a + 2 Oxidizedferredoxin (rxn24373; conditional)
  requires: 7-hydroxymethyl chlorophyll a reductase (EC 1.17.7.2)
H2O + Mesaconyl-CoA <=> (2R,3S)-beta-methylmalyl-CoA + H+ (rxn25270; conditional)
  requires: 2-methylfumaryl-CoA hydratase (EC 4.2.1.148)
Phosphate + Maltotetraose <=> Glucose-1-phosphate + Amylotriose (rxn26127; conditional)
  requires: Glycogen phosphorylase (EC 2.4.1.1) AND Maltodextrin phosphorylase (EC 2.4.1.1)
alpha-L-fucopyranose <=> beta-L-fucopyranose (rxn26305; conditional)
  requires: L-fucose mutarotase (EC 5.1.3.29)
alpha-L-Rhamnose <=> beta-L-Rhamnose (rxn26307; conditional)
  requires: L-rhamnose mutarotase (EC 5.1.3.32)
ATP + 4-5-dihydroxy-2-3-pentanedione => ADP + H+ + 4-hydroxy-2,3-pentanedione-5-phosphate (rxn26350; conditional)
  requires: Autoinducer 2 (AI-2) kinase LsrK (EC 2.7.1.-)
S-Adenosyl-L-methionine + TeO2 => S-Adenosyl-homocysteine + methylated tellurite (rxn26439; conditional)
  requires: Tellurite methyltransferase (EC 2.1.1.265)
S-Adenosyl-L-methionine + H+ + PRPn <=> L-Methionine + Methane + 5'-Deoxyadenosine + 5-phospho-alpha-D-ribosyl 1,2-cyclic phosphate (rxn26459; conditional)
  requires: Alpha-D-ribose 1-methylphosphonate 5-phosphate C-P lyase (EC 4.7.1.1)
UDP-2-acetamido-2,6-dideoxy-beta-L-talose <=> UDP-N-acetyl-beta-L-fucosamine (rxn40418; conditional)
  requires: UDP-N-acetyl-L-fucosamine synthase (EC 5.1.3.28)
H4MPT + Acceptor <=> 7,8-Dihydromethanopterin + Donor-H2 (rxn40752; conditional)
  requires: Archaeal flavoprotein COG1036
40 H2O + 40 ATP + N2 + 12 Reducedferredoxin => 40 ADP + 40 Phosphate + 2 NH3 + 26 H+ + 3 H2 + 12 Oxidizedferredoxin (rxn41598; conditional)
  requires: Nitrogenase (vanadium-iron) alpha chain (EC 1.18.6.1) AND Nitrogenase (vanadium-iron) beta chain (EC 1.18.6.1) AND Nitrogenase (vanadium-iron) delta chain (EC 1.18.6.1)
2 ATP + Reduced-Flavoproteins + 2 Cbi(II) + 4 H+ <=> 2 Triphosphate + 2 Adenosyl cobinamide + Oxidized-Flavoproteins (rxn42230; conditional)
  requires: Cob(I)alamin adenosyltransferase (EC 2.5.1.17) OR ATP:Cob(I)alamin adenosyltransferase (EC 2.5.1.17) OR ATP:Cob(I)alamin adenosyltransferase (EC 2.5.1.17), glycolate utilization OR ATP:Cob(I)alamin adenosyltransferase (EC 2.5.1.17), ethanolamine utilization OR ATP:Cob(I)alamin adenosyltransferase (EC 2.5.1.17), cobalamin synthesis OR Cob(I)alamin adenosyltransferase-like protein
H2O + O2 + D-Lysine => NH3 + H2O2 + 2-Oxo-6-aminocaproate (rxn42530; conditional)
  requires: D-amino-acid oxidase (EC 1.4.3.3)
ATP + Mevalonic acid <=> ADP + H+ + (R)-mevalonate 3-phosphate (rxn43975; conditional)
  requires: Mevalonate-3-kinase (EC 2.7.1.185)
2 S-Adenosyl-L-methionine + 6-hydroxymethyl dihydropterin + 2 5,10-Methylenetetrahydromethanopterin + Donor-H2 + 2 Lact-Coa <=> 2 L-Methionine + 2 5'-Deoxyadenosine + 2 7,8-Dihydromethanopterin + Acceptor + 2 Inactive-lactyl-Coa-dehydratases + 2-amino-6-[1-hydroxyethyl]-7-methyl-7,8-dihydropterin (rxn44185; gapfilling)
2 ADP + 2 Phosphate + Divinyl chlorophyllide a + 2 Oxidizedferredoxin <=> 2 H2O + 2 ATP + Divinylprotochlorophyllide + 2 Reducedferredoxin (rxn45223; conditional)
  requires: Light-independent protochlorophyllide reductase iron-sulfur ATP-binding protein ChlL (EC 1.3.7.7) AND Light-independent protochlorophyllide reductase subunit B (EC 1.3.7.7) AND Light-independent protochlorophyllide reductase subunit N (EC 1.3.7.7)
H2O + (8S)-3',8-cyclo-7,8-dihydroguanosine 5'-triphosphate <=> PPi + Precursor Z (rxn45996; conditional)
  requires: Cyclic pyranopterin monophosphate synthase (EC 4.6.1.17) OR Molybdenum cofactor biosynthesis protein MoaC
NADP + Divinyl chlorophyllide a <=> NADPH + H+ + Divinylprotochlorophyllide + hn (rxn46549; conditional)
  requires: Light-dependent protochlorophyllide reductase (EC 1.3.1.33)
2 GTP => PPi + H+ + GppppG (rxn00009; conditional)
2 Sucrose <=> D-Glucose + 1F-beta-D-Fructosylsucrose (rxn00012; conditional)
2 H+ + 2 Glucose-1-phosphate <=> D-Glucose + D-glucose-1,6-biphosphate (rxn00013; conditional)
H2O2 + 2 H+ + 2 Cytochrome c2+ <=> 2 H2O + 2 Cytochrome c3+ (rxn00014; conditional)
  requires: Cytochrome C551 peroxidase (EC 1.11.1.5)
2 NAD + 2 Hydroxylamine <=> 2 NADH + 2 H+ + Hyponitrite (rxn00017; conditional)
2 Cytochrome c3+ + 2 H2S2O3 <=> 2 H+ + 2 Cytochrome c2+ + Tetrathionate (rxn00023; conditional)
O2 + 2 H+ + 2 6-Hydroxynicotinate => 2 CO2 + 2 2,5-Dihydroxypyridine (rxn00037; gapfilling)
2 beta-Glucogallin <=> D-Glucose + 1-O,6-O-Digalloyl-beta-D-glucose (rxn00039; conditional)
O2 + 2 Catechol => 2 H2O + 2 1,2-Benzoquinone (rxn00043; conditional)
H2O + N-(6-Aminohexanoyl)-6-aminohexanoate <=> 2 Epsilcapramine (rxn00044; conditional)
3 O2 + 4 Catechol => 6 H2O + 2 Dibenzo[1,4]dioxin-2,3-dione (rxn00057; conditional)
NAD + H+ + 2 Fe+2 <=> NADH + 2 Fe+3 (rxn00068; conditional)
H2O + Triphosphate => Phosphate + PPi + 2 H+ (rxn00106; conditional)
  requires: Inorganic triphosphatase (EC 3.6.1.25)
H2O + Phosphoenolpyruvate => Phosphate + Pyruvate (rxn00153; conditional)
NAD + CoA + Pyruvate <=> NADH + CO2 + Acetyl-CoA (rxn00154; conditional)
  requires: Pyruvate dehydrogenase E1 component alpha subunit (EC 1.2.4.1) AND Pyruvate dehydrogenase E1 component (EC 1.2.4.1) AND Dihydrolipoamide dehydrogenase (EC 1.8.1.4) AND Pyruvate dehydrogenase E1 component beta subunit (EC 1.2.4.1) AND Dihydrolipoamide dehydrogenase of pyruvate dehydrogenase complex (EC 1.8.1.4) AND Dihydrolipoamide acetyltransferase component of pyruvate dehydrogenase complex (EC 2.3.1.12)
NADP + CoA + Pyruvate <=> NADPH + CO2 + Acetyl-CoA (rxn00155; conditional)
ATP + L-Glutamate + H+ => ADP + alpha-D-Glutamyl phosphate (rxn00180; gapfilling)
ATP + L-Glutamate + H+ => ADP + L-Glutamyl 1-phosphate (rxn00181; conditional)
H2O + O2 + L-Glutamate => NH3 + 2-Oxoglutarate + H2O2 (rxn00185; conditional)
NADP + CoA + 2-Oxoglutarate <=> NADPH + CO2 + Succinyl-CoA (rxn00197; conditional)
2-Oxoglutarate + H+ => CO2 + 4-Oxobutanoate (rxn00203; conditional)
H2O + O2 + CO => CO2 + H2O2 + H+ (rxn00207; conditional)
NAD + D-Glucose <=> NADH + H+ + Gluconolactone (rxn00217; conditional)
NADP + D-Glucose <=> NADPH + H+ + D-Glucono-1,4-lactone (rxn00218; conditional)
O2 + D-Glucose => H2O2 + 2-Dehydro-D-glucose (rxn00219; conditional)
H2O + D-glucose-6-phosphate => Phosphate + D-Glucose (rxn00220; conditional)
H2O + 6-Acetyl-D-glucose <=> D-Glucose + Acetate + H+ (rxn00235; conditional)
H2O + Oxaloacetate <=> Acetate + H+ + Oxalate (rxn00244; conditional)
Oxaloacetate <=> enol-Oxaloacetate (rxn00266; conditional)
Acetyl-CoA + Glycine => CoA + 2-Amino-acetoacetate (rxn00273; gapfilling)
Oxaloacetate + Glycine <=> Glyoxalate + L-Aspartate (rxn00276; conditional)
Acetyl-CoA + L-Alanine => CoA + 2-Amino-4-oxopentanoate (rxn00281; gapfilling)
NAD + Succinate <=> NADH + H+ + Fumarate (rxn00284; conditional)
H2O + Succinyl-CoA => CoA + Succinate + H+ (rxn00287; conditional)
NAD + L-Lysine <=> NADH + NH3 + 2 H+ + delta1-Piperideine-2-carboxylate (rxn00308; conditional)
Pyruvate + L-Lysine <=> L-Alanine + 2-Aminoadipate 6-semialdehyde (rxn00315; conditional)
  requires: lysine---pyruvate 6-transaminase (EC 2.6.1.71)
2-Oxoglutarate + L-Lysine <=> L-Glutamate + 2-Aminoadipate 6-semialdehyde (rxn00317; conditional)
L-Lysine <=> NH3 + L-Pipecolate (rxn00319; gapfilling)
H2O + L-Lysine 1,6-lactam <=> L-Lysine (rxn00323; conditional)
ATP + NH3 + L-Aspartate => ADP + Phosphate + H+ + L-Asparagine (rxn00339; conditional)
UDP-N-acetylglucosamine + UDP-galactose <=> H+ + UMP + UDP-N-acetyl-6-(D-galactose-1-phospho)-D-glucosamine (rxn00357; conditional)
Glucose-1-phosphate + Riboflavin <=> D-Glucose + FMN (rxn00393; conditional)
NAD + L-Arginine <=> H+ + Nicotinamide + N(omega)-(ADP-D-ribosyl)-L-arginine (rxn00397; gapfilling)
H2O + O2 + L-Arginine => NH3 + H2O2 + 2-Oxoarginine (rxn00398; gapfilling)
Pyruvate + CTP => Phosphoenolpyruvate + H+ + CDP (rxn00411; conditional)
  requires: Pyruvate kinase (EC 2.7.1.40)
ATP + L-Serine => PPi + (L-Seryl)adenylate (rxn00418; gapfilling)
  requires: Enterobactin synthetase component F (EC 2.7.7.-) OR Enterobactin synthetase component F, serine activating enzyme (EC 2.7.7.-)
H2O + NAD + L-Serine <=> NADH + NH3 + H+ + Hydroxypyruvate (rxn00419; conditional)
PPi + L-Serine <=> Phosphate + H+ + phosphoserine (rxn00421; conditional)
H2O2 + Methanol <=> 2 H2O + Formaldehyde (rxn00427; conditional)
2-Oxoglutarate + TPP + H+ => CO2 + Succinatesemialdehyde-thiamindiphosphateanion (rxn00442; gapfilling)
S-Adenosyl-L-methionine + L-Methionine <=> S-Adenosyl-homocysteine + S-Methyl-L-methionine (rxn00451; conditional)
MTTL + O-Acetyl-L-homoserine <=> Acetate + L-Methionine + H+ (rxn00453; conditional)
Glyoxalate + L-Methionine <=> Glycine + 4-methylthio 2-oxobutyrate (rxn00454; conditional)
L-Methionine <=> D-Methionine (rxn00457; conditional)
L-Methionine + H+ => CO2 + 3-Methylthiopropanamine (rxn00458; conditional)
Pyruvate + UTP => UDP + Phosphoenolpyruvate + H+ (rxn00460; conditional)
  requires: Pyruvate kinase (EC 2.7.1.40)
Ornithine + 2 Benzoyl-CoA => 2 CoA + 2 H+ + L-Ornithuric acid (rxn00464; conditional)
2-Oxoglutarate + Ornithine <=> H2O + L-Glutamate + H+ + 3,4-Dihydro-2H-Pyrrole-2-carboxylate (rxn00468; conditional)
H2O + NAD + L-Tryptophan <=> NADH + NH3 + H+ + Indolepyruvate (rxn00475; conditional)
H2O + NADP + L-Tryptophan <=> NADPH + NH3 + H+ + Indolepyruvate (rxn00476; conditional)
S-Adenosyl-L-methionine + L-Tryptophan <=> S-Adenosyl-homocysteine + H+ + Abrine (rxn00482; gapfilling)
ATP + L-Phenylalanine => PPi + 2 H+ + N-Adenylyl-L-phenylalanine (rxn00486; conditional)
L-Aspartate + Phenylpyruvate <=> Oxaloacetate + L-Phenylalanine (rxn00494; conditional)
Pyruvate + ITP <=> Phosphoenolpyruvate + H+ + IDP (rxn00517; conditional)
D-Glucose + ITP <=> H+ + D-glucose-6-phosphate + IDP (rxn00518; conditional)
ATP + L-Arginine + L-Tyrosine => PPi + AMP + 2 H+ + Kyotorphin (rxn00528; conditional)
CTP + D-fructose-6-phosphate => H+ + CDP + D-fructose-1,6-bisphosphate (rxn00554; conditional)
UTP + D-fructose-6-phosphate => UDP + H+ + D-fructose-1,6-bisphosphate (rxn00556; conditional)
ITP + D-fructose-6-phosphate <=> H+ + IDP + D-fructose-1,6-bisphosphate (rxn00557; conditional)
O2 + Hydroxylamine => H2O + H+ + Nitrite (rxn00570; conditional)
H2O + O2 + Nitroethane => H2O2 + H+ + Acetaldehyde + Nitrite (rxn00573; conditional)
UDP-galactose + Sucrose <=> UDP + Planteose (rxn00581; conditional)
Sucrose <=> Palatinose (rxn00582; conditional)
NAD + 1,2-Dihydroxycyclohexa-3,5-diene-1-carboxylate => NADH + CO2 + Catechol (rxn00591; gapfilling)
S-Adenosyl-L-methionine + Catechol <=> S-Adenosyl-homocysteine + H+ + Guaiacol (rxn00596; conditional)
Glycine + Succinyl-CoA => CoA + 2-Amino-3-oxoadipate (rxn00600; gapfilling)
NADP + Sorbitol 6-phosphate <=> NADPH + H+ + D-glucose-6-phosphate (rxn00603; conditional)
NADP + Glycerol-3-phosphate <=> NADPH + H+ + Glyceraldehyde3-phosphate (rxn00613; conditional)
D-Glucose + Glycerol-3-phosphate <=> D-glucose-6-phosphate + Glycerol (rxn00617; conditional)
UDP-galactose + H+ + Glycerol-3-phosphate <=> UDP + 2-(alpha-D-Galactosyl)-sn-glycerol 3-phosphate (rxn00618; conditional)
UDP-galactose + H+ + Glycerol-3-phosphate <=> UDP + alpha-D-Galactosyl-(1,1')-sn-glycerol 3-phosphate (rxn00619; conditional)
NADP + D-Fructose <=> NADPH + H+ + 5-Dehydro-D-fructose (rxn00631; conditional)
D-Glucose + D-Fructose <=> Gluconolactone + Sorbitol (rxn00633; conditional)
ITP + D-Fructose <=> H+ + D-fructose-6-phosphate + IDP (rxn00635; conditional)
H2O + 2 Glucose-1-phosphate => 2 Phosphate + Maltose (rxn00703; conditional)
O2 + Hydrouracil => H2O2 + Uracil (rxn00718; conditional)
Malonyl-CoA + Anthranilate => CoA + N-Malonylanthranilate (rxn00730; conditional)
H+ + Anthranilate => CO2 + Aniline (rxn00731; conditional)
0.5 O2 + Phosphate + H+ + 2-Oxobutyrate => H2O + CO2 + Propionyl phosphate (rxn00734; gapfilling)
3-phosphoadenylylsulfate + Choline <=> Adenosine 3-5-bisphosphate + H+ + Choline sulfate (rxn00755; conditional)
PPi + Glycerol <=> Phosphate + H+ + Glycerol-3-phosphate (rxn00767; conditional)
ATP + H+ + ribose-5-phosphate => ADP + Ribose 1,5-bisphosphate (rxn00771; conditional)
ADP + ribose-5-phosphate => Phosphate + ADPribose (rxn00773; conditional)
ATP + CoA + BIOT => PPi + AMP + Biotinyl-CoA (rxn00793; conditional)
2 S + Dethiobiotin <=> H+ + BIOT + H2S (rxn00796; gapfilling)
D-Ribose <=> D-Ribulose (rxn00798; conditional)
Acetyl-CoA + L-Leucine => CoA + H+ + N-Acetyl-L-leucine (rxn00805; conditional)
O2 + Galactose => H2O2 + D-galacto-Hexodialdose (rxn00815; conditional)
D-Glucose + dATP <=> H+ + D-glucose-6-phosphate + dADP (rxn00841; conditional)
D-Fructose + dATP <=> H+ + D-fructose-6-phosphate + dADP (rxn00842; conditional)
NADPH + O2 + H+ + Methane => H2O + NADP + Methanol (rxn00844; conditional)
  requires: Methane monooxygenase component A alpha chain (EC 1.14.13.25) AND Methane monooxygenase component C (EC 1.14.13.25) AND Methane monooxygenase component A beta chain (EC 1.14.13.25)
L-Glutamine + D-Alanine <=> NH3 + gamma-L-Glutamyl-D-alanine (rxn00850; conditional)
Acetyl-CoA + L-Histidine => CoA + H+ + N-Acetyl-L-histidine (rxn00861; conditional)
Isobutyryl-CoA <=> Butyryl-CoA (rxn00877; conditional)
S-Adenosyl-L-methionine + L-Inositol <=> S-Adenosyl-homocysteine + H+ + 4-O-Methyl-myo-inositol (rxn00886; conditional)
S-Adenosyl-L-methionine + L-Inositol <=> S-Adenosyl-homocysteine + H+ + 6-O-Methyl-myo-inositol (rxn00887; gapfilling)
H2O + NAD + N-Acetyl-D-glucosamine <=> NADH + 2 H+ + N-Acetyl-D-glucosaminate (rxn00893; conditional)
H2O + O2 + N-Acetyl-D-glucosamine => H2O2 + H+ + N-Acetyl-D-glucosaminate (rxn00894; conditional)
UDP-galactose + N-Acetyl-D-glucosamine <=> UDP + N-Acetyllactosamine (rxn00896; conditional)
NAD + CoA + 3-Methyl-2-oxobutanoate <=> NADH + CO2 + Isobutyryl-CoA (rxn00899; conditional)
5-10-Methylenetetrahydrofolate + FADH2 <=> FAD + H+ + 5-Methyltetrahydrofolate (rxn00909; gapfilling)
S-Adenosyl-L-methionine + Phenol <=> S-Adenosyl-homocysteine + H+ + Anisole (rxn00922; conditional)
UDP-glucose + Phenol <=> UDP + Aryl beta-D-glucoside (rxn00923; conditional)
H2O + Arylsulfate <=> Sulfate + H+ + Phenol (rxn00925; conditional)
NAD + CoA + Hexadecanal <=> NADH + H+ + Palmitoyl-CoA (rxn00944; conditional)
Acetyl-CoA + H+ + Citrate <=> Acetate + (3S)-Citryl-CoA (rxn00972; conditional)
ITP + D-Mannose <=> H+ + IDP + D-mannose-6-phosphate (rxn00976; conditional)
dATP + D-Mannose <=> H+ + dADP + D-mannose-6-phosphate (rxn00978; conditional)
L-Glutamine + Phenylpyruvate <=> L-Phenylalanine + 2-Oxoglutaramate (rxn01001; conditional)
L-Tryptophan + Phenylpyruvate <=> L-Phenylalanine + Indolepyruvate (rxn01002; conditional)
UTP + D-Glucuronate 1-phosphate => PPi + H+ + UDPglucuronate (rxn01006; gapfilling)
L-Lysine + Carbamoylphosphate => Phosphate + H+ + L-Homocitrulline (rxn01017; conditional)
Putrescine + Carbamoylphosphate => Phosphate + H+ + N-Carbamoylputrescine (rxn01020; conditional)
O2 + 2-Oxoglutarate + Thymine => CO2 + Succinate + 5-Hydroxymethyluracil (rxn01026; conditional)
NADPH + O2 + H+ + Cholesterol => H2O + NADP + Cholesterol-5alpha,6beta-epoxide (rxn01059; gapfilling)
NADPH + O2 + H+ + Cholesterol => H2O + NADP + Cholesterol-5beta,6beta-epoxide (rxn01060; conditional)
NADPH + O2 + H+ + Cholesterol => H2O + NADP + 20alpha-Hydroxycholesterol (rxn01061; gapfilling)
L-Threonine <=> D-Threonine (rxn01070; conditional)
H2O + O2 + Aminoethanol => NH3 + H2O2 + Glycolaldehyde (rxn01072; conditional)
ATP + Glucuronate => ADP + D-Glucuronate 1-phosphate (rxn01077; gapfilling)
H+ + L-Asparagine + Hydroxylamine <=> NH3 + L-Aspartylhydroxamate (rxn01083; conditional)
O2 + 2,3-Dihydroxybenzoate => 2 H+ + 2-Carboxy-cis,cis-muconate (rxn01095; conditional)
ATP + L-Serine + 2,3-Dihydroxybenzoate => ADP + Phosphate + H+ + 2,3-Dihydroxy-N-benzoyl-L-serine (rxn01097; gapfilling)
ATP + L-Serine + 2,3-Dihydroxybenzoate => PPi + AMP + 2 H+ + 2,3-Dihydroxy-N-benzoyl-L-serine (rxn01098; gapfilling)
GTP + 3-Phosphoglycerate => GDP + 1,3-Bisphospho-D-glycerate (rxn01105; conditional)
UDP-galactose + Undecaprenylphosphate <=> UMP + alpha-D-Galactosyl-diphosphoundecaprenol (rxn01119; conditional)
H2O + O2 + Dimethylglycine => H2O2 + Formaldehyde + Sarcosine (rxn01141; conditional)
ATP + D-Arabinose => ADP + H+ + D-Arabinose5-phosphate (rxn01148; conditional)
NAD + D-Arabinose <=> NADH + H+ + D-Arabinono-1,4-lactone (rxn01149; conditional)
NADP + D-Arabinose <=> NADPH + H+ + D-Arabinono-1,4-lactone (rxn01150; conditional)
D-Arabinose <=> D-Ribulose (rxn01152; conditional)
  requires: D-Arabinose ketol-isomerase (EC 5.3.1.3)
ATP + L-Glutamate + Methanamine => ADP + Phosphate + H+ + N5-Methyl-L-glutamine (rxn01159; conditional)
H2O + O2 + 3-aci-Nitropropanoate => H2O2 + Nitrite + 3-Oxopropanoate (rxn01175; conditional)
NH3 + APS <=> Sulfate + 2 H+ + Adenosine 5'-phosphoramidate (rxn01185; conditional)
4-Hydroxy-2-ketopimelate <=> Pyruvate + 4-Oxobutanoate (rxn01202; conditional)
NAD + CoA + 4MOP <=> NADH + CO2 + Isovaleryl-CoA (rxn01207; conditional)
L-Tryptophan + DMAPP => PPi + H+ + 4-(3-Methylbut-2-enyl)-L-tryptophan (rxn01212; conditional)
H+ + 5-10-Methylenetetrahydrofolate + dCMP <=> Dihydrofolate + Deoxy-5-methylcytidylate (rxn01224; conditional)
FAD + H+ + LACT <=> FADH2 + 3-Ketolactose (rxn01229; gapfilling)
NADP + L-Sorbose <=> NADPH + H+ + 5-Dehydro-D-fructose (rxn01239; conditional)
O2 + L-Sorbose => H2O2 + 5-Dehydro-D-fructose (rxn01240; conditional)
Pyruvate + H+ + Lipoamide => CO2 + S-Acetyldihydrolipoamide (rxn01242; conditional)
2-Oxoglutarate + H+ + Lipoamide => CO2 + S-Succinyldihydrolipoamide (rxn01243; conditional)
H+ + 3-Methyl-2-oxobutanoate + Lipoamide => CO2 + S-(2-Methylpropionyl)-dihydrolipoamide (rxn01244; conditional)
H+ + 4MOP + Lipoamide => CO2 + S-(3-Methylbutanoyl)-dihydrolipoamide (rxn01245; gapfilling)
2 H2O2 + H+ + Palmitate => 3 H2O + CO2 + Pentadecanal (rxn01246; conditional)
NAD + GLCN <=> NADH + H+ + 5-Dehydrogluconate (rxn01276; conditional)
Acetyl-CoA + Neu5Ac => CoA + N-Acetyl-4-O-acetylneuraminate (rxn01318; conditional)
Acetyl-CoA + Neu5Ac => CoA + N-Acetyl-7-O-acetylneuraminate (rxn01319; conditional)
Acetyl-CoA + Neu5Ac => CoA + N-Acetyl-9-O-acetylneuraminate (rxn01320; conditional)
NADP + DHA <=> NADPH + H+ + Androstenedione (rxn01339; gapfilling)
NADPH + O2 + H+ + Androstenedione => H2O + NADP + 19-Hydroxyandrostenedione (rxn01340; gapfilling)
ITP + Sedoheptulose7-phosphate <=> H+ + IDP + Sedoheptulose 1,7-bisphosphate (rxn01348; gapfilling)
H+ + ABEE => CO2 + Aniline (rxn01356; conditional)
3-phosphoadenylylsulfate + Aniline <=> Adenosine 3-5-bisphosphate + H+ + Benzenamine sulfate (rxn01357; conditional)
O2 + 2-Oxoglutarate + Deoxyuridine => CO2 + Succinate + Uridine (rxn01369; conditional)
H2O + N(omega)-(ADP-D-ribosyl)-L-arginine <=> L-Arginine + ADPribose (rxn01376; conditional)
Acetyl-CoA + Bekanamycin => CoA + H+ + N6'-Acetylkanamycin-B (rxn01379; conditional)
H2O + N1-Acetylspermidine <=> Acetate + Spermidine (rxn01402; gapfilling)
Putrescine + Spermidine <=> 1,3-Propanediamine + Homospermidine (rxn01405; conditional)
  requires: homospermidine synthase (EC 2.5.1.44)
Carnitine <=> H2O + 4-(Trimethylammonio)but-2-enoate (rxn01410; conditional)
Putrescine + Caffeoyl-CoA => CoA + H+ + N-Caffeoylputrescine (rxn01428; conditional)
Isocitrate + Caffeoyl-CoA => CoA + 2-Caffeoylisocitrate (rxn01430; conditional)
Glyoxalate + L-Kynurenine <=> Glycine + 4-(2-Aminophenyl)-2,4-dioxobutanoate (rxn01436; conditional)
H2O + O2 + GLUM => H2O2 + H+ + Glucosaminate (rxn01440; gapfilling)
H2O + N-Sulfo-D-glucosamine <=> Sulfate + GLUM (rxn01441; conditional)
ITP + GLUM <=> H+ + IDP + D-Glucosamine phosphate (rxn01442; conditional)
dATP + GLUM <=> H+ + dADP + D-Glucosamine phosphate (rxn01443; conditional)
S-Adenosyl-L-methionine + Indolepyruvate <=> S-Adenosyl-homocysteine + H+ + (S)-beta-Methylindolepyruvate (rxn01448; conditional)
H2O + NAD + D-Galacturonate <=> NADH + 2 H+ + D-Mucic acid (rxn01456; conditional)
2-Oxoglutarate + D-3-Amino-isobutanoate <=> L-Glutamate + 3-Oxo-2-methylpropanoate (rxn01481; gapfilling)
Pyruvate + D-3-Amino-isobutanoate <=> L-Alanine + 3-Oxo-2-methylpropanoate (rxn01482; conditional)
H2O + D-fructose-1,6-bisphosphate => Phosphate + D-fructose-1-phosphate (rxn01491; gapfilling)
H2O + HMG-CoA => CoA + H+ + Meglutol (rxn01502; conditional)
Succinyl-CoA + Meglutol <=> Succinate + HMG-CoA (rxn01503; conditional)
H2O + 2 O2 + Thiamin => 2 H2O2 + H+ + Thiamin acetic acid (rxn01536; conditional)
H2O + H+ + Guanosine <=> NH3 + Xanthosine (rxn01547; conditional)
ATP + L-Glutamate + Histamine => ADP + Phosphate + H+ + N(alpha)-gamma-L-Glutamylhistamine (rxn01552; gapfilling)
ATP + L-Glutamate + Histamine => PPi + AMP + 2 H+ + N(alpha)-gamma-L-Glutamylhistamine (rxn01553; gapfilling)
D-glucose-6-phosphate + GDP-glucose <=> GDP + Trehalose 6-phosphate (rxn01561; conditional)
NADPH + O2 + H+ + Progesterone => H2O + NADP + Testosterone acetate (rxn01585; conditional)
ATP + Formate + Dihydrofolate => ADP + Phosphate + 10-Formyldihydrofolate (rxn01604; conditional)
H+ + 2-Amino-3-oxoadipate => CO2 + 5-Aminolevulinate (rxn01627; gapfilling)
Pyruvate + L-2,4-Diaminobutyrate <=> L-Alanine + L-Aspartate4-semialdehyde (rxn01645; conditional)
ATP + Farnesyldiphosphate => ADP + Farnesyl triphosphate (rxn01655; conditional)
Farnesyldiphosphate => PPi + (-)-ABA (rxn01659; gapfilling)
Farnesyldiphosphate <=> NPP (rxn01660; conditional)
D-Galactose 1-phosphate + TTP => PPi + dTDP-galactose (rxn01676; conditional)
H+ + ribose-5-phosphate + ACTN <=> Acetaldehyde + 1-Deoxy-D-altro-heptulose 7-phosphate (rxn01687; conditional)
NADPH + O2 + 19-Oxoandrostendione => H2O + NADP + Formate + Estrone (rxn01691; gapfilling)
Palmitoyl-CoA + Ecdysone => CoA + Ecdysone palmitate (rxn01708; conditional)
L-Serine + Pyrazole <=> H2O + beta-Pyrazol-1-ylalanine (rxn01711; conditional)
Feruloyl-CoA + Tyramine => CoA + H+ + N-Feruloyltyramine (rxn01718; conditional)
Acetyl-CoA + Aniline => CoA + N-Acetylarylamine (rxn01719; conditional)
UDP-glucose + Aniline <=> UDP + N-D-Glucosylarylamine (rxn01720; conditional)
NAD + Carnitine <=> NADH + H+ + 3-Dehydrocarnitine (rxn01725; conditional)
  requires: carnitine 3-dehydrogenase (EC 1.1.1.108)
Acetyl-CoA + Carnitine => CoA + O-Acetylcarnitine (rxn01726; conditional)
H+ + Carnitine => CO2 + 2-Methylcholine (rxn01728; conditional)
CoA + GTP + H+ + Itaconate => Phosphate + GDP + Itaconyl-CoA (rxn01732; conditional)
CoA + H+ + ITP + Itaconate <=> Phosphate + IDP + Itaconyl-CoA (rxn01733; conditional)
Anthranilate + Benzoyl-CoA => CoA + N-Benzoylanthranilate (rxn01774; conditional)
Acetyl-CoA + D-Tryptophan => CoA + H+ + N-Acetyl-D-tryptophan (rxn01797; conditional)
O2 + 2-Oxoglutarate + Deoxyuridine => CO2 + Succinate + Uracil + Deoxyribonolactone (rxn01801; conditional)
Citramalyl-CoA <=> H2O + Itaconyl-CoA (rxn01804; conditional)
H2O + L-Arabinono-1,5-lactone <=> H+ + L-Arabinonate (rxn01829; gapfilling)
NADPH + O2 + H+ + Cyclopentanone => H2O + NADP + 5-Valerolactone (rxn01856; conditional)
H2O + FAD + Betaine aldehyde <=> BET + FADH2 (rxn01869; gapfilling)
Glutaryl-CoA + Dihydrolipoamide <=> CoA + H+ + S-Glutaryldihydrolipoamide (rxn01873; gapfilling)
H2O + Glycerophosphocholine <=> H+ + Glycerol + Phosphocholine (rxn01886; conditional)
H2O + CMP-N-acylneuraminate <=> CMP + H+ + N-Acylneuraminate (rxn01891; conditional)
CTP + N-Acylneuraminate => PPi + H+ + CMP-N-acylneuraminate (rxn01892; conditional)
3-Oxo-delta5-steroid <=> 3-Oxo-delta4-steroid (rxn01914; conditional)
O2 + 3-Hydroxyanthranilate => H2O2 + 6-Imino-5-oxocyclohexa-1,3-dienecarboxylate (rxn01928; conditional)
S-Adenosyl-L-methionine + 3-Hydroxyanthranilate <=> S-Adenosyl-homocysteine + H+ + 3-Hydroxy-4-methylanthranilate (rxn01929; conditional)
H+ + 3-Hydroxyanthranilate => CO2 + o-Aminophenol (rxn01931; conditional)
3 O2 + 2 3-Hydroxyanthranilate => 3 H2O2 + Cinnavalininate (rxn01932; gapfilling)
UDP-glucose + 4-Hydroxymandelonitrile <=> UDP + Taxiphyllin (rxn01955; conditional)
H2O + D-Arabinono-1,4-lactone <=> H+ + D-Arabinonate (rxn01959; conditional)
O2 + D-Arabinono-1,4-lactone => H2O2 + H+ + D-erythro-Ascorbate (rxn01960; gapfilling)
NADPH + O2 + H+ + Cholesterol => H2O + NADP + 22beta-Hydroxycholesterol (rxn01965; gapfilling)
ATP + beta-Alanine + gamma-Glutamylcysteine => ADP + Phosphate + H+ + gamma-L-Glutamyl-L-cysteinyl-beta-alanine (rxn01979; conditional)
CoA + 2-Oxoglutarate + H+ + dTDP-4-acetamido-4,6-dideoxy-D-glucose <=> Acetyl-CoA + L-Glutamate + dTDP-4-oxo-6-deoxy-D-glucose (rxn01998; conditional)
NADP + Prostaglandin D2 <=> NADPH + H+ + (5Z,13E)-9alpha-Hydroxy-11,15-dioxoprosta-5,13-dienoate (rxn02018; conditional)
NADH + O2 + H+ + Orcinol => H2O + NAD + 2,3,5-Trihydroxytoluene (rxn02031; conditional)
H+ + Orsellinate => CO2 + Orcinol (rxn02032; conditional)
Acetyl-CoA + Cortisol => CoA + Cortell (rxn02036; conditional)
3-phosphoadenylylsulfate + Cortisol <=> Adenosine 3-5-bisphosphate + H+ + Cortisol 21-sulfate (rxn02037; conditional)
HCN + Cysteine <=> H+ + H2S + L-3-Cyanoalanine (rxn02041; conditional)
ITP + D-Hexose <=> IDP + D-Hexose 6-phosphate (rxn02043; conditional)
dATP + D-Hexose <=> dADP + D-Hexose 6-phosphate (rxn02044; conditional)
NADP + ACTN <=> NADPH + H+ + DTYL (rxn02049; gapfilling)
H+ + Glycolate + F- <=> H2O + HFA (rxn02050; conditional)
ATP + Sorbitol => ADP + H+ + Sorbitol 6-phosphate (rxn02057; conditional)
H2O + Sorbitol 6-phosphate => Phosphate + Sorbitol (rxn02058; conditional)
ITP + Sorbitol <=> H+ + IDP + Sorbitol 6-phosphate (rxn02059; conditional)
dATP + Sorbitol <=> H+ + dADP + Sorbitol 6-phosphate (rxn02060; conditional)
NAD + 1-Octanol <=> NADH + H+ + 1-Octanal (rxn02066; conditional)
ATP + L-Glutamate + Ethylamine => ADP + Phosphate + H+ + L-Theanine (rxn02096; conditional)
H2O + L-Theanine <=> L-Glutamate + Ethylamine (rxn02097; conditional)
L-Tryptophan + DMAPP => PPi + H+ + Dimethylallyltryptophan (rxn02109; conditional)
NAD + d-Borneol <=> NADH + H+ + D-Camphor (rxn02110; conditional)
Acetyl-CoA + H+ + Citramalate <=> Acetate + L-Citramalyl-CoA (rxn02120; conditional)
H+ + Succinyl-CoA + Citramalate <=> Succinate + Citramalyl-CoA (rxn02121; conditional)